N-acetylneuraminate degradation in Streptococcus pneumoniae (strain Taiwan19F-14)

Class: Amino-sugar metabolism

Sub-pathway: D-fructose 6-phosphate from N-acetylneuraminate
Step 3 of 5: N-acetylmannosamine-6-phosphate 2-epimerase, gene nanE (SPT_1623), UniProt C1CSU8, EC 5.1.3.9
  an N-acyl-D-mannosamine 6-phosphate => an N-acyl-D-glucosamine 6-phosphate [RHEA:23932]
  aldehydo-N-acetyl-D-mannosamine 6-phosphate => N-acetyl-D-glucosamine 6-phosphate [RHEA:25257]
  Function: Epimerase involved in the degradation of sialic acid. Converts N-acetylmannosamine-6-phosphate (ManNAc-6-P) to N-acetylglucosamine-6-phosphate (GlcNAc-6-P).
  Evidence for the pathway: by sequence model
Step 5 of 5: Glucosamine-6-phosphate deaminase, gene nagB (SPT_0859), UniProt C1CQU2, EC 3.5.99.6
  alpha-D-glucosamine 6-phosphate + H2O = beta-D-fructose 6-phosphate + NH4(+) [RHEA:12172]
  Evidence for the pathway: by sequence model
